# HBOA
KEGG compound C15769
Also called: 2-Hydroxy-1,4-benzoxazin-3-one; 2-Hydroxy-2H-1,4-benzoxazin-3(4H)-one

Properties:
  Formula: C8H7NO3
  Exact mass: 165.0426
  Mol weight: 165.15

Reactions:
  3-Hydroxyindolin-2-one + [Reduced NADPH---hemoprotein reductase] + Oxygen <=> HBOA + [Oxidized NADPH---hemoprotein reductase] + H2O (R07422, EC 1.14.14.109)
  HBOA + [Reduced NADPH---hemoprotein reductase] + Oxygen <=> DIBOA + [Oxidized NADPH---hemoprotein reductase] + H2O (R07423, EC 1.14.14.110)

Pathways:
  Benzoxazinoid biosynthesis (map00402)
  Biosynthesis of various plant secondary metabolites (map00999)
  Metabolic pathways (map01100)
  Biosynthesis of secondary metabolites (map01110)

Modules:
  Benzoxazinoid biosynthesis, indoleglycerol phosphate => DIMBOA-glucoside (M00952)

Cross-references:
  PubChem: 47205095
  ChEBI: 63559
  KNApSAcK: C00036489
  J-GLOBAL: J391.989G
